Regulated operon: ytsJ
Organism: Bacillus subtilis 168
Source: DBTBS 4.1

Genes
Genes Synonyms Direction Genome position Function COG ID
ytsJ
- 2989900..2991132 COG0281C

Operon evidence: Genome analysis
Reference: Lapidus A, et al. (1997), Genbank AF008220

Promoters

No Data

Terminator

Terminator sequence Absolute position Position from stop codon Free energy [kcal/mol] Downstream of
ACTGACGGCTGAAATTTTTTTAGGGGGTTAGCCTTAAAAAAATTTCAGCCGGGTTTAACATTATTTTT
     >>>>>>>>>>>>>>>>>>>>      <<<<<<<<<<<<<<<<<<<<
2989787..2989832
68..113
-32.9
ytsJ
